Arachidonic Acid
Luidia ciliaris, Comparative Toxicogenomics Database, MeSH D016718

Effects on cell and tissue processes:
- Arachidonic Acid results in increased oocyte maturation, in Oocytes (PMID 6094288)
